ptges (ZFIN:ZDB-GENE-050407-2)
Organism: Danio rerio
Type: Gene Ontology causal activity model

Annotated activities:
- ptges acts causally upstream of or within cell migration involved in gastrulation [mutant phenotype: PMID 16391234]
- ptges has prostaglandin-E synthase activity [mutant phenotype: PMID 16391234]